Cryptic outer membrane porin BglH (bglH, b3720, UniProt P26218)

Organism: Escherichia coli K-12 MG1655
General function: ion transport
Specific function: Part of a cryptic operon that is poorly expressed in vivo. May be an ancestral sugar porin with a broad carbohydrate specificity; it binds aromatic beta-D-glucosides such as arbutin and salicin, but with low affinity compared to the binding of maltooligosaccharides to the LamB porin.

Gene Ontology
Function: carbohydrate transmembrane transport; carbohydrate transmembrane transporter activity; cell outer membrane; ion transport; pore complex; porin activity